# 4-Hydroxy-L-proline:NAD+ oxidoreductase
KEGG reaction R03290

## Equation
Hydroxyproline + NAD+ <=> 4-Oxoproline + NADH + H+

## Substrate-product pairs
NAD+ / NADH (RC00001)
Hydroxyproline / 4-Oxoproline (RC00144)

## Pathways
Arginine and proline metabolism (map00330)
Metabolic pathways (map01100)
